Protein sumoylation: steps and enzymes across species

Class: Protein modification. Curated in 24 organisms.

Members:
- SUMO-conjugating enzyme UBC9 (EC 2.3.2.-), 12 proteins
- SUMO-activating enzyme subunit 1, 9 proteins
- E3 SUMO-protein ligase EGR2 (EC 2.3.2.-), 6 proteins
- SUMO-activating enzyme subunit 2 (EC 2.3.2.-), 6 proteins
- E3 SUMO-protein ligase NSE2 (EC 2.3.2.-), 5 proteins
- E3 SUMO-protein ligase RanBP2 (EC 2.3.2.-), 4 proteins
- Mitochondrial ubiquitin ligase activator of NFKB 1 (EC 2.3.2.27), 3 proteins: S-ubiquitinyl-[E2 ubiquitin-conjugating enzyme]-L-cysteine + [acceptor protein]-L-lysine = [E2 ubiquitin-conjugating enzyme]-L-cysteine + N(6)-ubiquitinyl-[acceptor protein]-L-lysine.
- E3 SUMO-protein ligase PIAS3 (EC 2.3.2.-), 3 proteins
- Transcription intermediary factor 1-beta (EC 2.3.2.27), 3 proteins: S-ubiquitinyl-[E2 ubiquitin-conjugating enzyme]-L-cysteine + [acceptor protein]-L-lysine = [E2 ubiquitin-conjugating enzyme]-L-cysteine + N(6)-ubiquitinyl-[acceptor protein]-L-lysine.
- E3 SUMO-protein ligase SIZ1 (EC 2.3.2.-), 3 proteins
- E3 SUMO-protein ligase CBX4 (EC 2.3.2.-), 2 proteins
- E3 SUMO-protein ligase PIAS2 (EC 2.3.2.-), 2 proteins
- E3 SUMO-protein ligase PIAS4 (EC 2.3.2.27), 2 proteins: S-ubiquitinyl-[E2 ubiquitin-conjugating enzyme]-L-cysteine + [acceptor protein]-L-lysine = [E2 ubiquitin-conjugating enzyme]-L-cysteine + N(6)-ubiquitinyl-[acceptor protein]-L-lysine.
- Probable E3 SUMO-protein ligase RNF212 (EC 2.3.2.-), 2 proteins
- Sentrin-specific protease 6 (EC 3.4.22.-), 2 proteins
- E3 ubiquitin-protein ligase TRIM38 (EC 2.3.2.27), 2 proteins: S-ubiquitinyl-[E2 ubiquitin-conjugating enzyme]-L-cysteine + [acceptor protein]-L-lysine = [E2 ubiquitin-conjugating enzyme]-L-cysteine + N(6)-ubiquitinyl-[acceptor protein]-L-lysine.
- E3 SUMO-protein ligase ZNF451 (EC 2.3.2.-), 2 proteins
- E3 SUMO-protein ligase MMS21 (EC 2.3.2.-), 2 proteins
- Ubiquitin-activating enzyme E1-like, 2 proteins
- E3 SUMO-protein ligase SIZ2 (EC 2.3.2.-), 2 proteins
- E3 SUMO-protein ligase KIAA1586 (EC 2.3.2.-), 1 protein
- E3 SUMO-protein ligase PIAS1 (EC 2.3.2.-), 1 protein
- Protein PML (EC 2.3.2.-), 1 protein
- E3 SUMO-protein ligase ZBED1 (EC 2.3.2.-), 1 protein
- E3 SUMO-protein ligase PIAS1 (EC 2.3.2.27), 1 protein: S-ubiquitinyl-[E2 ubiquitin-conjugating enzyme]-L-cysteine + [acceptor protein]-L-lysine = [E2 ubiquitin-conjugating enzyme]-L-cysteine + N(6)-ubiquitinyl-[acceptor protein]-L-lysine.
- E3 SUMO-protein ligase PIAS2 (EC 2.3.2.27), 1 protein: S-ubiquitinyl-[E2 ubiquitin-conjugating enzyme]-L-cysteine + [acceptor protein]-L-lysine = [E2 ubiquitin-conjugating enzyme]-L-cysteine + N(6)-ubiquitinyl-[acceptor protein]-L-lysine.
- E3 ubiquitin-protein ligase TRIM38 (EC 2.3.2.27, 2.3.2.-), 1 protein: S-ubiquitinyl-[E2 ubiquitin-conjugating enzyme]-L-cysteine + [acceptor protein]-L-lysine = [E2 ubiquitin-conjugating enzyme]-L-cysteine + N(6)-ubiquitinyl-[acceptor protein]-L-lysine.
- SUMO-activating enzyme subunit aos-1, 1 protein
- E3 SUMO-protein ligase gei-17 (EC 2.3.2.-), 1 protein
- SUMO-activating enzyme subunit uba-2 (EC 2.3.2.-), 1 protein
- Ubiquitin-like protease 4 (EC 3.4.22.-), 1 protein
- E3 SUMO-protein ligase K-bZIP (EC 2.3.2.-), 1 protein
- E4 SUMO-protein ligase PIAL1 (EC 2.3.2.-), 1 protein
- E4 SUMO-protein ligase PIAL2 (EC 2.3.2.-), 1 protein
- SUMO-activating enzyme subunit 1A, 1 protein
- SUMO-activating enzyme subunit 1B-1, 1 protein
- SUMO-activating enzyme subunit 1B-2, 1 protein
- SUMO-conjugating enzyme SCE1 (EC 2.3.2.-), 1 protein
- SUMO-conjugating enzyme ubc9 (EC 2.3.2.-), 1 protein
- E3 SUMO-protein ligase nse2 (EC 2.3.2.-), 1 protein
- E3 SUMO-protein ligase pli1 (EC 2.3.2.-), 1 protein
- SUMO-activating enzyme subunit 2-A (EC 2.3.2.-), 1 protein
- SUMO-activating enzyme subunit 2-B (EC 2.3.2.-), 1 protein
- E3 SUMO-protein ligase PIAS4-A (EC 2.3.2.27), 1 protein: S-ubiquitinyl-[E2 ubiquitin-conjugating enzyme]-L-cysteine + [acceptor protein]-L-lysine = [E2 ubiquitin-conjugating enzyme]-L-cysteine + N(6)-ubiquitinyl-[acceptor protein]-L-lysine.
- SUMO-conjugating enzyme UBC9-A (EC 2.3.2.-), 1 protein
- SUMO-conjugating enzyme UBC9-B (EC 2.3.2.-), 1 protein
- Sumo-conjugating enzyme ubc9 (EC 2.3.2.-), 1 protein
